Pathway figure: Schematic description of EET-mediated perturbations in the Wnt1-NOV-PGC-1Alpha-HO-1 pathway in cardiac and adipose tissue of db/db mice
Paper: EET intervention on Wnt1, NOV, and HO-1 signaling prevents obesity-induced cardiomyopathy in obese mice. Jian Cao, et al. Am J Physiol Heart Circ Physiol. 2017 Aug 1;313(2):H368-H380. PMC5582926, F9
Candidate Homo sapiens genes, from OCR of the figure and alias matching: WNT1, CTNNB1, IL6, IL1B

Caption: Schematic description of EET-mediated perturbations in the Wnt1-NOV-PGC-1α-HO-1 pathway in cardiac and adipose tissue of db/db mice. Obesity-mediated decrease in EET, HO-1, and PGC-1α promotes mitochondrial dysfunction and thermogenic genes that contribute to the development of cardiomyopathy. EET induction leads to a decrease in adipogenic FAS, MEST, and aP2 expression in adipose tissue. The EET-A-mediated stimulation of Wnt signaling causes a reduction in NOV and subsequent increases in PGC-1α and HO-1 that lead to increased V̇o2, increased mitochondrial integrity, thermogenic protein expression levels, and insulin sensitivity that, in concert, results in an improvement in cardiac function.
